EC 2.5.1.20: rubber cis-polyprenylcistransferase

Other names: rubber allyltransferase; rubber transferase
Class: Transferases (EC 2.-.-.-) > Transferring alkyl or aryl groups, other than methyl groups (EC 2.5.-.-) > Transferring alkyl or aryl groups, other than methyl groups (EC 2.5.1.-)
Reaction catalysed:
- (cis-prenyl)(n)-diphosphate + isopentenyl diphosphate = (cis-prenyl)(n+1)-diphosphate + diphosphate
Rhea reactions: (cis-prenyl)(n)-diphosphate + isopentenyl diphosphate = (cis-prenyl)(n+1)-diphosphate + diphosphate (RHEA:18801)
Comments:
- Rubber particles act as acceptor.

Swiss-Prot proteins (1 in 1 organisms):
- Hevea brasiliensis (Para rubber tree) (Siphonia brasiliensis): HRT2 (Q8W3U4)
